Chlorocyclohexane and chlorobenzene degradation (pathway)

ModelSEED model template for mycobacteria. Each reaction is followed by the functional roles that bring it into a model.

2-Chloro-5-oxo-2,5-dihydrofuran-2-acetate <=> H+ + 3-Chloro-cis,cis-muconate (rxn02970; conditional)
H+ + 3-Chloro-cis,cis-muconate <=> CO2 + Cl- + Protoanemonin (rxn03691; conditional)
Cl- + trans-2-Chlorodienelactone <=> 2,5-Dichloro-cis,cis-muconate (rxn03693; conditional)
O2 + Quinol <=> H+ + 4-Hydroxymuconic semialdehyde (rxn03560; gapfilling)
H2O + NAD + 4-Hydroxymuconic semialdehyde <=> NADH + 2 H+ + Maleylacetate (rxn03551; conditional)
H2O + 4-Carboxymethylenebut-2-en-4-olide <=> H+ + Maleylacetate (rxn02747; conditional)
H2O + trans-4-Carboxymethylenebut-2-en-4-olide <=> H+ + Maleylacetate (rxn04653; conditional)
NADPH + O2 + H+ + Resorcin <=> H2O + NADP + Hydroxyquinol (rxn03563; conditional)
O2 + Hydroxyquinol <=> 2 H+ + Maleylacetate (rxn02745; conditional)
  requires: hydroxyquinol 1,2-dioxygenase (EC 1.13.11.37)
H2O + Chloroacetic acid <=> H+ + Cl- + Glycolate (rxn03599; conditional)
2,4-Dichloro-cis,cis-muconate <=> Cl- + trans-2-Chlorodienelactone (rxn03694; conditional)
Benzene hexachloride <=> H+ + Cl- + gamma-Pentachlorocyclohexene (rxn03687; conditional)
gamma-Pentachlorocyclohexene <=> H+ + Cl- + 1,3,4,6-Tetrachloro-1,4-cyclohexadiene (rxn03688; conditional)
H2O + 1,3,4,6-Tetrachloro-1,4-cyclohexadiene <=> H+ + Cl- + 2,4,5-Trichloro-2,5-cyclohexadiene-1-ol (rxn03670; conditional)
H2O + 2,4,5-Trichloro-2,5-cyclohexadiene-1-ol <=> H+ + Cl- + 2,5-Dichloro-2,5-cyclohexadiene-1,4-diol (rxn03671; conditional)
NAD + 2,5-Dichloro-2,5-cyclohexadiene-1,4-diol <=> NADH + H+ + 2,5-Dichlorohydroquinone (rxn03557; conditional)
2 GSH + 2,5-Dichlorohydroquinone <=> H+ + Cl- + Oxidized glutathione + Chloroquinol (rxn03581; conditional)
H+ + Cl- + Trichlorobenzene A <=> 1,3,4,6-Tetrachloro-1,4-cyclohexadiene (rxn03779; gapfilling)
NAD + 3,6-Dichloro-cis-1,2-dihydroxycyclohexa-3,5-diene <=> NADH + H+ + 3,6-Dichlorocatechol (rxn03698; conditional)
O2 + 3,6-Dichlorocatechol <=> 2 H+ + 2,5-Dichloro-cis,cis-muconate (rxn03709; gapfilling)
O2 + 2-Oxoglutarate + 2,4-D <=> CO2 + Succinate + Glyoxalate + 2,4-Dichlorophenol (rxn03719; gapfilling)
NADPH + O2 + H+ + 2,4-Dichlorophenol <=> H2O + NADP + 3,5-Dichlorocatechol (rxn02807; conditional)
O2 + 3,5-Dichlorocatechol <=> 2 H+ + 2,4-Dichloro-cis,cis-muconate (rxn03707; gapfilling)
NADH + O2 + H+ + p-Dichlorobenzene <=> NAD + 3,6-Dichloro-cis-1,2-dihydroxycyclohexa-3,5-diene (rxn03729; conditional)
NADH + O2 + 2 H+ + 2,6-Dichlorophenol <=> H2O + NAD + 2,6-Dichlorohydroquinone (rxn03748; conditional)
H2O + O2 + 2,6-Dichlorohydroquinone <=> 3 H+ + Cl- + 2-Chloromaleylacetate (rxn03708; gapfilling)
H2O + cis-2-Chlorodienelactone <=> H+ + 2-Chloromaleylacetate (rxn03801; conditional)
cis-2-Chlorodienelactone <=> trans-2-Chlorodienelactone (rxn03142; conditional)
2 NADH + O2 + 2 H+ + 2,4,6-Trichlorophenol <=> H2O + 2 NAD + Cl- + 2,6-Dichlorohydroquinone (rxn03749; conditional)
H2O + 2,6-Dichlorohydroquinone <=> H+ + Cl- + 6-Chlorohydroxyquinol (rxn03745; gapfilling)
5,6-Dichloro-1,3-cyclohexadiene <=> H+ + Cl- + Chlorobenzene (rxn03824; gapfilling)
O2 + 2 4-CPA <=> 2 Glyoxalate + 2 p-Chlorophenol (rxn03786; gapfilling)
NADPH + O2 + H+ + p-Chlorophenol <=> H2O + NADP + 4-Chlorocatechol (rxn03741; conditional)
O2 + 4-Chlorocatechol <=> 2 H+ + 3-Chloro-cis,cis-muconate (rxn02969; conditional)
  requires: catechol 1,2-dioxygenase (EC 1.13.11.1)
NADH + O2 + H+ + Trichlorobenzene A <=> NAD + 3,4,6-Trichloro-cis-1,2-dihydroxycyclohexa-3,5-diene (rxn04646; conditional)
NAD + 3,4,6-Trichloro-cis-1,2-dihydroxycyclohexa-3,5-diene <=> NADH + H+ + 3,4,6-Trichlorocatechol (rxn04647; conditional)
O2 + 3,4,6-Trichlorocatechol <=> 2 H+ + 2,3,5-Trichloro-cis,cis-muconate (rxn04648; conditional)
  requires: catechol 1,2-dioxygenase (EC 1.13.11.1)
H2O + 2,5-Dichloro-carboxymethylenebut-2-en-4-olide <=> H+ + 2,5-Dichloro-4-oxohex-2-enedioate (rxn04650; conditional)
2 NADH + H+ + 2,5-Dichloro-4-oxohex-2-enedioate <=> 2 NAD + Cl- + 2-Chloro-3-oxoadipate (rxn04663; conditional)
2,3,5-Trichloro-cis,cis-muconate <=> Cl- + 2,5-Dichloro-carboxymethylenebut-2-en-4-olide (rxn04649; conditional)
O2 + 3-Chlorocatechol <=> 2 H+ + 2-Chloro-cis,cis-muconate (rxn04654; conditional)
  requires: catechol 1,2-dioxygenase (EC 1.13.11.1)
2-Chloro-cis,cis-muconate <=> Cl- + trans-4-Carboxymethylenebut-2-en-4-olide (rxn07169; conditional)
H+ + Cl- + Oxidized glutathione + Quinol <=> 2 GSH + Chloroquinol (rxn06893; conditional)
NADH + O2 + H+ + Chlorobenzene <=> NAD + 3-Chloro-cis-1,2-dihydroxycyclohexa-3,5-diene (rxn04671; conditional)
NAD + 3-Chloro-cis-1,2-dihydroxycyclohexa-3,5-diene <=> NADH + H+ + 3-Chlorocatechol (rxn04672; conditional)
2 NADPH + O2 + H+ + PCP <=> H2O + 2 NADP + Cl- + Tetrachlorohydroquinone (rxn06545; conditional)
2 GSH + Tetrachlorohydroquinone <=> H+ + Cl- + Oxidized glutathione + 2,3,6-Trichlorohydroquinone (rxn03702; gapfilling)
2 GSH + 2,3,6-Trichlorohydroquinone <=> Cl- + Oxidized glutathione + 2,6-Dichlorohydroquinone (rxn03703; gapfilling)
Tetrachloro-cis,cis-muconate <=> Cl- + 2,3,5-Trichlorodienelactone (rxn15997; gapfilling)
2-Chloro-5-oxo-2,5-dihydrofuran-2-acetate <=> H+ + Cl- + 4-Carboxymethylenebut-2-en-4-olide (rxn06711; gapfilling)
H2O + beta-BHC <=> H+ + Cl- + beta-2,3,4,5,6-Pentachlorocyclohexanol (rxn07484; conditional)
H2O + beta-2,3,4,5,6-Pentachlorocyclohexanol <=> H+ + Cl- + beta-2,3,5,6-Tetrachloro-1,4-cyclohexanediol (rxn07485; conditional)
O2 + 3-Chlorocatechol <=> H+ + 3-Chloro-2-hydroxymuconic semialdehyde (rxn07618; conditional)
  requires: biphenyl-2,3-diol 1,2-dioxygenase (EC 1.13.11.39)
NADH + O2 + H+ + 2,4,5-Trichlorophenoxyacetic acid <=> H2O + NAD + Glyoxalate + 2,4,5-Trichlorophenol (rxn11653; conditional)
2 NADH + O2 + H+ + 2,4,5-Trichlorophenol <=> H2O + 2 NAD + Cl- + 2,5-Dichlorohydroquinone (rxn03747; conditional)
2 NADH + O2 + H+ + 2,5-Dichlorohydroquinone <=> H2O + 2 NAD + Cl- + 5-Chloro-1,2,4-trihydroxybenzene (rxn03746; conditional)
5-Chloro-1,2,4-trihydroxybenzene <=> 2 H+ + Cl- + Hydroxybenzoquinone (rxn06908; conditional)
NADH + O2 + H+ + 1,2,3,4-Tetrachlorobenzene => NAD + cis-Chlorobenzene dihydrodiol (rxn15992; gapfilling)
NAD + cis-Chlorobenzene dihydrodiol => NADH + 2 H+ + Tetrachlorocatechol (rxn15994; gapfilling)
O2 + Tetrachlorocatechol => H+ + Tetrachloro-cis,cis-muconate (rxn15996; gapfilling)
NADPH + O2 + H+ + 1,2,3,4-Tetrachlorobenzene => NADP + cis-Chlorobenzene dihydrodiol (rxn15993; gapfilling)
NADP + cis-Chlorobenzene dihydrodiol => NADPH + 2 H+ + Tetrachlorocatechol (rxn15995; gapfilling)
H2O + 2,3,5-Trichlorodienelactone => H+ + 2,3,5-Trichloromaleylacetate (rxn15998; gapfilling)
2 NADH + H+ + 2,3,5-Trichloromaleylacetate <=> 2 NAD + Cl- + 2,4-Dichloro-3-oxoadipate (rxn15999; gapfilling)
CO2 => 2,4-Dichloro-3-oxoadipate (rxn16001; gapfilling)
O2 + 4-Chlorocatechol <=> H+ + 5-Chloro-2-hydroxymuconic semialdehyde (rxn03706; conditional)
  requires: catechol 2,3-dioxygenase (EC 1.13.11.2)
2,4,5-Trichloro-2,5-cyclohexadiene-1-ol <=> H+ + Cl- + 2,5-DCP (rxn03780; gapfilling)
H2O + Protoanemonin <=> H+ + cis-Acetylacrylate (rxn03800; conditional)
NADH + 2-Chloromaleylacetate <=> NAD + Cl- + Maleylacetate (rxn06904; conditional)
2 NADPH + H+ + 2,3,5-Trichloromaleylacetate <=> 2 NADP + Cl- + 2,4-Dichloro-3-oxoadipate (rxn16000; gapfilling)